MNXR163217: reaction in the MetaNetX namespace

Reaction: 4-amino-5-imidazole carboxylate (MNXM1092485) + CO2 (MNXM13) + NH4(+) (MNXM729302) = 4-ureido-5-imidazole carboxylate (MNXM1094339) + H2O (WATER)
Not balanced or not checked.
Compounds:
- 4-amino-5-imidazole carboxylate (MNXM1092485; biggM:a45imzc)
- CO2 (MNXM13; chebi:16526), CO2, charge 0, SMILES O=C=O
- NH4(+) (MNXM729302; chebi:28938), H4N, charge 1, SMILES [H][N+]([H])([H])[H]
- 4-ureido-5-imidazole carboxylate (MNXM1094339; biggM:u45imzc)
- H2O (WATER; mnx:WATER), H2O, charge 0, SMILES [H]O[H]

The same reaction in each source database:
- BiGG UI45AH: CO2 CO2 + Ammonium + 4-amino-5-imidazole carboxylate = H+ + H2O H2O + 4-ureido-5-imidazole carboxylate
